Organism: Burkholderia pseudomallei (strain K96243)

Sub-pathway: D-glyceraldehyde 3-phosphate and glycerone phosphate from D-glucose
Step 2 of 4: Glucose-6-phosphate isomerase, gene pgi (BPSL1413), UniProt Q63V31, EC 5.3.1.9
  alpha-D-glucose 6-phosphate = beta-D-fructose 6-phosphate [RHEA:11816]
  Location: Cytoplasm
  Evidence for the pathway: by sequence model

Sub-pathway: pyruvate from D-glyceraldehyde 3-phosphate
Step 3 of 5: 2,3-bisphosphoglycerate-dependent phosphoglycerate mutase, gene gpmA (BPSL0443), UniProt Q63XU7, EC 5.4.2.11
  (2R)-2-phosphoglycerate = (2R)-3-phosphoglycerate [RHEA:15901]
  Evidence for the pathway: by sequence model
Step 4 of 5: Enolase, gene eno (BPSL2270), UniProt Q63SQ0, EC 4.2.1.11
  (2R)-2-phosphoglycerate = phosphoenolpyruvate + H2O [RHEA:10164]
  Cofactors: Mg(2+)
  Location: Cytoplasm. Secreted. Cell surface
  Evidence for the pathway: by sequence model

Pathway: glycolysis (carbohydrate degradation) in Burkholderia pseudomallei (strain K96243).
